GLUL: innate immunity interactions
Curated in InnateDB. Organism: Homo sapiens.

- EGR1 interacts with GLUL (physical association; GLUL dna). chromatin immunoprecipitation assay, prostate cancer cell line, PMID 19032775
- ZFAND2B interacts with GLUL (physical association). anti tag coimmunoprecipitation, epithelial cell, embryonic kidney cell line, PMID 26186194